# AT2G46910, putative plastid-lipid-associated protein 10 (Arabidopsis thaliana)

Lipid-related gene in the LIPID MAPS Proteome Database (LMP011016). Gene ID 819304. UniProt Q8W4F1.

Synonyms: F14M4.46
Alternate names: putative plastid-lipid-associated protein 10